Pathway figure: Predicted Pathways of the Gamma-Glutamyl Cycle in Plants.The associated N assimilation pathway mentioned in Results is also shown
Paper: A γ-Glutamyl Cyclotransferase Protects Arabidopsis Plants from Heavy Metal Toxicity by Recycling Glutamate to Maintain Glutathione Homeostasis. Bibin Paulose, et al. Plant Cell. 2013 Nov;25(11):4580-4595. PMC3875737, F1

Caption: Predicted Pathways of the γ-Glutamyl Cycle in Plants.The associated N assimilation pathway mentioned in Results is also shown. γ-EC, γ Glu-Cys; GS, GSH synthetase; γ Glu-AA, γ-glutamyl dipeptide; GDH, Glu dehydrogenase; GS/GOGAT, Glu synthase/Gln oxoglutarate aminotransferase.
